CCDC6
Type: protein
Organism: Homo sapiens
Identifier: Q16204
Protein name: Coiled-coil domain-containing protein 6

Curated causal relations that act on it:
ATM (Serine-protein kinase ATM) up-regulates CCDC6 by phosphorylation at Thr434 (TPPPSPNtQTPVQPP).
  Evidence (PMID 23108047; Homo sapiens, lung cancer cell): Phosphorylation of ccdc6 at thr434 by atm during dna damage response prevents fbxw7-mediated ccdc6 degradation.

CDK2 (Cyclin-dependent kinase 2) up-regulates CCDC6 by phosphorylation at Ser244 (QPVSAPPsPRDISME).
  Evidence (PMID 14712216; Homo sapiens): Serine 244 phosphorylation is required for h4 apoptotic function.

MAPK3 (Mitogen-activated protein kinase 3) up-regulates the activity of CCDC6 by phosphorylation at Ser244 (QPVSAPPsPRDISME).
  Evidence (PMID 14712216; Homo sapiens, HEK-293 cell): We have characterized the H4(D10S170) gene product, showing that it is a ubiquitously expressed 55 KDa nuclear and cytosolic protein that is phosphorylated following serum stimulation. This phosphorylation was found to depend on mitogen-activated protein kinase (MAPK) Erk1/2 activity and to be associated to the relocation of H4(D10S170) from the nucleus to the cytosol. S244 is the major target residue of ERK1

FBXW7 (F-box/WD repeat-containing protein 7) down-regulates CCDC6 by binding.
  Evidence (PMID 23108047; Homo sapiens, lung cancer cell): Fbxw7 interacts with and targets ccdc6 for ubiquitin-mediated proteasomal degradation